MNXR193143: reaction in the MetaNetX namespace

Reaction: an oxidized cytochrome cm552 (MNXM1136139) [side 1] + e(-) (MNXM861) [side 2] = a reduced cytochrome cm552 (MNXM1136140) [side 1]
Not balanced or not checked. Transport between compartments.
Compounds:
- an oxidized cytochrome cm552 (MNXM1136139; metacycM:Cytochromes-Cm552-Ox)
- e(-) (MNXM861; chebi:10545)
- a reduced cytochrome cm552 (MNXM1136140; metacycM:Cytochromes-Cm552-Red)

The same reaction in each source database:
- MetaCyc RXN-21453: an oxidized cytochrome cm552 [outside] + E- [inside] => a reduced cytochrome cm552 [outside]
